Caption: Reconstruction of the folate biosynthesis pathway. (A) Original pathway reconstruction by Pathway Tools. (B) List of genes with the annotation EC 3.6.1.-, as described by Kleerebezem et al. (). NTP, nucleoside triphosphate. (C) Gene context and annotation of the lp_3295 gene.
Paper: In Silico Reconstruction of the Metabolic Pathways of Lactobacillus plantarum: Comparing Predictions of Nutrient Requirements with Those from Growth Experiments. Bas Teusink, et al. Appl Environ Microbiol. 2005 Nov;71(11):7253-7262. PMC1287688, F3
Pathway figure: Reconstruction of the folate biosynthesis pathway
